Zur regulon
Thermotoga maritima MSB8, RegPrecise 3

Biological process: Zinc homeostasis
Effector: Zinc ion, (Zn2+)
Regulator family: FUR
Regulator locus tag: TM0122
Regulog: Zur - Thermotogales
Regulator type: Transcription factor
Regulation mode: repressor
Size: 6 genes in 1 operons
Method: comparative genomics reconstruction; positions are relative to the first gene's start codon

Regulated operons:
- zur-znuA-znuC-znuB-znuR-znuS. Site: TTGCAAATGCTTTGCATTTGCAG at -31 (score 7). Genes: zur (TM0122): Zinc uptake transcriptional regulator, Fur family; znuA (TM0123): Zinc uptake ABC transport system, zinc-binding protein; znuC (TM0124): Zinc uptake ABC transport system, ATP-binding protein; znuB (TM0125): Zinc uptake ABC transport system, permease protein; znuR (TM0126): predicted zinc uptake two-component system response regulator, OmpR family; znuS (TM0127): predicted zinc uptake two-component system histidine kinase.
